Category: Cerebrospinal fluid
Organism: Homo sapiens
Source: Vesiclepedia, tissue

Members (476):
- ABCA7, ABCC1, ABTB2, ACOT7, ACP6, ACTN1, ADAMTS6, ADAR, ADCY10, ADGRA1, ADGRV1, ADNP, ADO, AFAP1L1, AFAP1L2, AFM, AGL, AGPAT5, AGT, AHNAK2, AHSG, AKAP11, AKAP9, ALS2, AMACR, ANK1, ANK2, ANK3, ANKHD1, ANKRD12, ANKRD36, ANKRD65, ANXA2, APC2, APEX2, APLP2, APOE, ARHGAP21, ASIC1, ATG2A, ATM, ATOSB, ATP10B, ATP11A, ATP1A1, ATP6V1E1, ATP8B4, ATR, BASP1, BAZ1B
- BCL9L, BIN3, BIRC6, BMP1, BPTF, BRCA2, BRD10, C1QB, C1QC, C1orf105, CACNA1A, CACNA1B, CACNA1D, CAMK2A, CASKIN1, CASP8AP2, CCDC121, CCDC146, CCDC157, CCDC30, CCDC63, CCDC66, CCNI, CCNL2, CCSER1, CCT3, CD207, CD86, CD9, CDC34, CDC42BPA, CDC6, CDCA3, CDK12, CENPT, CEP104, CEP152, CEP170, CFAP263, CFAP61, CHAT, CHD9, CHL1, CHRNA4, CLU, CNTN1, COL11A2, COL25A1, COL27A1, CPED1
- CRACR2A, CRHR2, CRIM1, CROCC, CRTAC1, CUL4B, CYLD, DAAM1, DAB2, DDX24, DDX55, DDX59, DENND2A, DHFR2, DHX29, DIP2B, DIXDC1, DLG4, DMAP1, DMXL2, DNAH1, DNAH5, DNAH6, DNAH7, DNAH9, DNAJC12, DNAJC13, DNM2, DNMT1, DNMT3B, DOCK5, DOCK7, DPY19L1, DSCAM, DST, DYNC1H1, DYSF, EIF4A2, EIF4G2, EIF5B, EMID1, ERAS, ERI2, ERMN, ESCO1, ESYT2, ETV7, EXPH5, F2, FAM120B
- FAN1, FBLN1, FCN3, FER, FGD4, FGFR1OP2, FLNC, FLT4, FMNL1, FNDC1, FRA10AC1, FRYL, GARIN1B, GARIN2, GBA1, GCC2, GFAP, GIPC3, GLG1, GOLGA6A, GPAT2, GPR158, GPRIN1, GPRIN3, GRIK5, GRM5, GTF2IRD1, H2BC14, HAAO, HDAC11, HDAC6, HEATR5B, HECTD1, HECW1, HELZ2, HERC6, HIBCH, HIVEP3, HLF, HPS5, HSP90AA1, HSPB1, HSPD1, IFT81, IFT88, IGF2BP3, IGSF8, IL33, INA, INMT
- INO80, IQCN, IRAG1, ITPKB, ITPRID1, ITPRID2, JAKMIP3, KANK3, KANSL1, KCNB1, KCNC2, KCNH2, KIAA1217, KIAA1549, KIAA1671, KIF13B, KIF16B, KIF1C, KIF20A, KIF21B, KIF26A, KIF6, KISS1, KLHL13, KMT2A, KNDC1, L2HGDH, LARP4B, LDHB, LONP1, LOXHD1, LRP1B, LRP4, LRPPRC, LRRC43, LRRC47, LRRC71, LRRK2, LRSAM1, MACF1, MADD, MAGED4, MAP2, MAP6, MARK2, MASP1, MDM1, MDN1, MED1, MED12L
- MED15, MEX3A, MIPOL1, MMD, MME, MRE11, MRO, MXRA5, MYH10, MYH7B, MYLK, MYO15A, MYO18A, MYO5A, MYO7A, MYOF, NAA35, NBPF11, NCAN, NCKAP5, NCOA6, NDE1, NDUFV3, NEBL, NEFL, NEFM, NFIX, NGRN, NINL, NKRF, NLGN2, NLRP2, NLRP3, NPHP4, NRCAM, NSDHL, NUDT11, OBSCN, OBSL1, OCLN, OCRL, ODF2L, OTOF, PARD3B, PATJ, PCDH15, PCDH7, PCLO, PCNT, PDCD6IP
- PDE1B, PDE8B, PDHA1, PDS5B, PGM5, PITPNM3, PKD2L2, PKM, PKN1, PLCB4, PLCD3, PLCL1, PLEKHA4, PLEKHA5, PLEKHG4, PML, PNO1, PNPLA7, POLK, POLR2A, POLR3B, PORCN, PPEF1, PPFIA1, PPIL4, PPIP5K1, PPP2R2D, PPP2R5D, PRG4, PRKDC, PRPF3, PRPH, PRRC2A, PRX, PSRC1, PTPN13, PTPRS, PTPRU, PTX3, PUS7L, PXDN, RAB9A, RABEP1, RABGAP1L, RABGEF1, RAD17, RAI1, RALGPS1, RASGRP1, RASL10B
- RB1CC1, RBM10, RBM45, RCOR3, REST, REXO1, RFX4, RGS7, RHOQ, RNF20, RNF213, RPGRIP1, RPGRIP1L, RPL6, RTL9, RUFY1, RYR2, SALL1, SAMD9, SBF2, SCAF8, SCIN, SEMA3C, SEMA7A, SEPTIN9, SERPINA3, SETD2, SETX, SHANK1, SHANK2, SHBG, SHLD2, SHPRH, SHROOM3, SLC35F3, SLIT3, SLMAP, SMC1A, SMC3, SMCHD1, SMG1, SNAP25, SNAP29, SNTB2, SON, SPEF2, SPG11, SPRTN, SPTAN1, SPTBN1
- SRCIN1, SRFBP1, SRI, SRRM2, STAR, STK40, STOM, STXBP1, STYK1, SWAP70, SYNE1, SYNE2, SYP, TACC2, TAF6, TASOR2, TBC1D1, TBC1D12, TBX6, TCERG1, TCF20, TET2, TG, TGIF1, THADA, THRAP3, THSD7A, TIAM2, TIGD1, TJP2, TMED10, TMEM132D, TMTC1, TOPORS, TPRKB, TRPM3, TSGA13, TTC3, TTN, TUBA1A, TUBAL3, TUBB, TUBB4B, TYW1B, UBB, UBE4B, UCHL1, UNC80, URB1, USH2A
- USP25, USP31, USP32, UTP14C, VCAN, VCL, VIM, VPS8, VWA3A, WDR19, WNK2, WWC2, YLPM1, ZBTB37, ZBTB4, ZFC3H1, ZMYM2, ZMYND8, ZNF19, ZNF292, ZNF462, ZNF536, ZNF540, ZNF644, ZNFX1, ZNRF2